Category: Juvenile polyposis syndrome
Organism: Homo sapiens
Source: DisGeNet, disease

Members (4):
BMPR1A, ENG, PTEN, SMAD4